Relations of Homo sapiens PARP8 in HumanCyc, through Pathway Commons
The pairs below are inferred automatically from reactions and complexes. Any citations are for those, not for the pair itself.

PARP8 catalyses a step that precedes the step catalysed by NAMPT [PMID 8289818, 15674325, 16783377, 22701565, 23230272, 29199039 and 1 more]; NNMT [PMID 8182091, 8575745, 15674325, 17641676, 22701565, 23230272 and 3 more].
PARP8 controls production of nicotinamide [PMID 15674325, 22701565, 23230272, 29199039, 32029454].